Thymine
Sus scrofa, Comparative Toxicogenomics Database, MeSH D013941

Effects on cell and tissue processes:
- [Bungarotoxins affects metabolic process] which results in increased abundance of Thymine, in Serum (PMID 34343594)
